OptFlux repository model iCyc792: Primary bile acid biosynthesis
Organism: an organism that the file does not name
5 reactions and 2 genes.
The model file names no subsystems; reactions are grouped by the subsystem or pathway that their identifiers have in BiGG, VMH, KEGG or MetaCyc, so a group may be only a fragment of its pathway.

reaction | equation | compartment | EC | gene rule | PMID
rxn02639: Propanoyl-CoA:acetyl-CoA C-acyltransferase | Propionyl-CoA + Choloyl-CoA <-> CoA + 3alpha,7alpha,12alpha-Trihydroxy-5beta-24-oxocholestanoyl-CoA | cytosol | 2.3.1.16 | PCC7424_0494 | -
rxn04068: Glycocholate amidohydrolase | H2O + Glycocholate <-> Glycine + Cholate | cytosol | 3.5.1.24 | PCC7424_4062 | -
rxn02795: Glycochenodeoxycholate amidohydrolase | H2O + Glycochenodeoxycholate <-> Glycine + Chenodiol | cytosol | 3.5.1.24 | PCC7424_4062 | -
rxn02796: chenodeoxycholoyltaurine amidohydrolase | H2O + Taurochenodeoxycholate <-> Taurine + Chenodiol | cytosol | 3.5.1.24 | PCC7424_4062 | -
rxn02015: Taurocholate amidohydrolase | H2O + Taurocholate <-> Cholate + Taurine | cytosol | 3.5.1.24 | PCC7424_4062 | -